Mechanism of resistance to artemisinin

Organism: Plasmodium falciparum 3D7
Source: Malaria Parasite Metabolic Pathways (MPMP)

Category: Drug > Resistance

Proteins in the map:
- Kelch13: PF3D7_1343700
- PI3K (EC 2.7.1.137): PF3D7_0515300
- Ub: PF3D7_0815700; PF3D7_0922100; PF3D7_1132000; PF3D7_1314800; PF3D7_1365900
